Organism: Psychromonas ingrahamii (strain DSM 17664 / CCUG 51855 / 37)

Member: Thymidylate synthase, gene thyA (Ping_0506), UniProt A1SS96, EC 2.1.1.45
  dUMP + (6R)-5,10-methylene-5,6,7,8-tetrahydrofolate = 7,8-dihydrofolate + dTMP [RHEA:12104]
  Location: Cytoplasm
  Function: Catalyzes the reductive methylation of 2'-deoxyuridine-5'-monophosphate (dUMP) to 2'-deoxythymidine-5'-monophosphate (dTMP) while utilizing 5,10-methylenetetrahydrofolate (mTHF) as the methyl donor and reductant in the reaction, yielding dihydrofolate (DHF) as a by-product. This enzymatic reaction provides an intracellular de novo source of dTMP, an essential precursor for DNA biosynthesis.
  Evidence for the pathway: by sequence model

Pathway: dTTP biosynthesis (pyrimidine metabolism) in Psychromonas ingrahamii (strain DSM 17664 / CCUG 51855 / 37).
